FGFR3 mutation
KEGG variant 2261v4, Homo sapiens
Type: Gain of function
Gene: FGFR3  fibroblast growth factor receptor 3

[Variations]
  mutations; OmimVar: 134934

[Networks]
  MAPK signaling (nt06526)
  PI3K signaling (nt06530)

[Diseases]
  Crouzon syndrome (H01754)
  Muenke syndrome (H01990)
  Epidermal nevus (H02627)

[References]
  Xie Y et al. FGF/FGFR signaling in health and disease. Signal Transduct Target Ther 5:181 (2020) PMID:32879300
  Asch S and Sugarman JL. Epidermal nevus syndromes: New insights into whorls and swirls. Pediatr Dermatol 35:21-29 (2018) PMID:29044700
